Spatiotemporal Dynamics of Polyphenolic Compounds in Musa spp. during Ripening Revealed by Mass Spectrometry Imaging
Spatiotemporal
Dynamics of Polyphenolic Compounds
in Musa spp. during Ripening Revealed
by Mass Spectrometry Imaging. Hiroko Shinoda, et al. J Agric Food Chem. 2025 Dec 23;74(1). PMC12814351, F1

Melanin synthesis pathway using tyrosine as a substrate and its related metabolites
